Automatic matches of the figure's words to Homo sapiens gene names (unchecked): STAT1, JAK2, RAC2

Caption: The coloured box with the black boundary is a representative cell in the RA synovium. The Y-shaped structures are the cytokine receptors and the rectangles within the cell are protein. The black arrows indicate either activation or production. The dotted black arrow indicates an unknown mechanism of JAK2 activation.
Paper: A Cytokine Signalling Network for the Regulation of Inducible Nitric Oxide Synthase Expression in Rheumatoid Arthritis. Poulami Dey, et al. PLoS One. 2016;11(9):e0161306. PMC5023176, F13
Pathway figure: Cytokine Signalling Network for the Regulation of Inducible Nitric Oxide Synthase Expression in Rheumatoid Arthritis
